# Thiothixene
Organism: Homo sapiens

Receptors in cell-cell communication lists:
1. DRD2 (Dopamine receptor D2): listed by MetaLinksDB; metabolite binding; score 971; metabolite inhibition
2. DRD4 (Dopamine receptor D4): listed by MetaLinksDB; metabolite binding; score 620; metabolite inhibition